Operon: narK
Species: Escherichia coli K-12 MG1655
Database: RegulonDB 14.5
Location: 1277957-1279520, forward strand
Promoter sequences: the transcription start is the capital letter

Genes in order:
1. narK (b1223): nitrate:nitrite antiporter NarK
2. narS (b4813): putative small regulatory RNA NarS

Transcription units:
- narK, narS, from promoter narKp2 (sigma70), start -136 from narK, sequence cgctttacatcggtaagggtagggattttacagcaccgtgaaaaatctcataatttttatGaagtcactgtactcactatg. Unrated evidence.
- narK, narS, from promoter narKp1 (sigma70), start -25 from narK, sequence ttatcttatcgtttgatttacatcaaattgcctttagctacagacactaaggtggcagacAtcgaaacgagtatcagaggt; activated by NarL-phosphorylated, FNR, IHF; repressed by Fis. Unrated evidence, PMID 8057356.
